Class: G protein-coupled receptor

Ligands:
Endogenous: gastric inhibitory polypeptide [GIP] (agonist, full agonist, selective; pKd 8.7; human; PMID 7589426)
Endogenous: gastric inhibitory polypeptide [Gip] (agonist, full agonist; pKd 8.6; rat; PMID 8795084)
Approved drug: tirzepatide (agonist; pKi 9.9; human; PMID 30473097)
GIP-(10-30) (agonist, partial agonist; pIC50 6.2; rat; PMID 9226399)
GIP-(6-30)-amide (agonist, full agonist; pIC50 8.5; rat; PMID 9226399)
GIP-(7-30) (agonist, partial agonist; pIC50 6.8; rat; PMID 9226399)
[125I]GIP (human) (agonist, full agonist; pKd 8.6; rat; PMID 8795084)
enicepatide (agonist; pEC50 8.6; human; PMID 41319798)
gastric inhibitory polypeptide [GIP] (agonist; pKi 9.1; human; PMID 26572091)
gastric inhibitory polypeptide [GIP] (agonist, full agonist, selective; pIC50 8.6; rat; PMID 9226399)
human GIP(1-30)NH2 (agonist; pKi 9.1; human; PMID 26572091)
retatrutide (agonist, full agonist; pKi 10.2; human; PMID 35985340)
retatrutide (agonist, full agonist, non-selective; pEC50 10.2; human; PMID 35985340)
MK-0893 (antagonist; pIC50 6.0; human; PMID 22708876)
PF-07976016 (antagonist; pIC50 8.4; human)
[Pro3]GIP (antagonist, selective; mouse; PMID 12627321)
dGP1_035 (antagonist; pIC50 8.1; human)
human GIP(3-30)NH2 (antagonist; pKi 8.6; human; PMID 26572091)
human GIP(3-42)NH2 (antagonist; pIC50 6.1-7.0; human; PMID 16608883)
human GIP(3-42)NH2 (antagonist, binding; pIC50 7.7; human; PMID 16608883)
human GIP(5-30)NH2 (antagonist; pKi 8.2; human; PMID 26572091)
mGIPAnt-1 (antagonist; pIC50 6.6; mouse; PMID 35710141)
mGIPAnt-1 (antagonist; pIC50 8.0; human; PMID 35710141)
maridebart cafraglutide (antagonist; pIC50 7.6; monkey; PMID 38316982)
maridebart cafraglutide (antagonist; pIC50 6.1; rat; PMID 38316982)
maridebart cafraglutide (antagonist; pIC50 7.4; human; PMID 38316982)

Target: GIP receptor
Family: Glucagon receptor family
Genes: human GIPR; mouse Gipr; rat Gipr